EC 1.14.14.125: monacolin L hydroxylase (BRENDA)
Synonyms: EC 1.14.13.198, LovA
MetaCyc pathways: lovastatin biosynthesis

Protein in Aspergillus terreus: lovA (Q9Y7C8) [Barriuso 2011]
Natural substrates and products in Aspergillus terreus: monacolin L acid + [reduced NADPH-hemoprotein reductase] + O2 -> monacolin J acid + [oxidized NADPH-hemoprotein reductase] + H2O (monacolin L acid i.e. (3R,5R)-7-[(1S,2S,6R,8aR)-2,6-dimethyl-1,2,6,7,8,8a-hexahydronaphthalen-1-yl]-3,5-dihydroxyheptanoic acid. The enzyme also catalyses the reaction of EC 1.14.13.197, dihydromonacolin L hydroxylase. The enzyme is involved in the biosynthesis of lovastatin; product: monacolin J acid i.e. (3R,5R)-7-[(1S,2S,6R,8S,8aR)-8-hydroxy-2,6-dimethyl-1,2,6,7,8,8a-hexahydronaphthalen-1-yl]-3,5-dihydroxyheptanoic acid) [Barriuso 2011]
Substrates and products in Aspergillus terreus: monacolin L acid + [reduced NADPH-hemoprotein reductase] + O2 -> monacolin J acid + [oxidized NADPH-hemoprotein reductase] + H2O (monacolin L acid i.e. (3R,5R)-7-[(1S,2S,6R,8aR)-2,6-dimethyl-1,2,6,7,8,8a-hexahydronaphthalen-1-yl]-3,5-dihydroxyheptanoic acid. The enzyme also catalyses the reaction of EC 1.14.13.197, dihydromonacolin L hydroxylase; product: monacolin J acid i.e. (3R,5R)-7-[(1S,2S,6R,8S,8aR)-8-hydroxy-2,6-dimethyl-1,2,6,7,8,8a-hexahydronaphthalen-1-yl]-3,5-dihydroxyheptanoic acid) [Barriuso 2011]
Cofactors in Aspergillus terreus: cytochrome P-450 (a heme-thiolate protein) [Barriuso 2011]
KM in Aspergillus terreus: 0.0062 mM for monacolin L acid (pH and temperature not specified in the publication) [Barriuso 2011]
Cloning in Aspergillus terreus: the lovA gene in C-terminal FLAG-tagged form is cloned in the same vector coding cpr (cytochrome P450 oxidoreductase), and both lovA and cpr are co-expressed in Saccharomyces cerevisiae [Barriuso 2011]
Names used in Aspergillus terreus: LovA (ambiguous) [Barriuso 2011]

References:
[Barriuso 2011] Barriuso, J.; Nguyen, D.T.; Li, J.W.; Roberts, J.N.; MacNevin, G.; Chaytor, J.L.; Marcus, S.L.; Vederas, J.C.; Ro, D.K. Double oxidation of the cyclic nonaketide dihydromonacolin L to monacolin J by a single cytochrome P450 monooxygenase, LovA (2011), J. Am. Chem. Soc., 133, 8078-8081.